Organism: Homo sapiens
Source: PhosphoSitePlus regulatory sites

Modified sites with a known effect (2):
- K200 acetylation: YDVKYLMkSCKNLKG | domain CAF1 | function: molecular association, regulation | process: cell differentiation, inhibited; RNA stability, inhibited | other binding: RNA (induced) | PMID 27635759
- K206 acetylation: MKSCKNLkGGLQEVA | domain CAF1 | function: molecular association, regulation | process: cell differentiation, inhibited; RNA stability, inhibited | other binding: RNA (induced) | PMID 27635759

Protein: CNOT7 (CCR4-NOT transcription complex subunit 7)
Protein type: EC 3.1.13.4; Transcription, coactivator/corepressor
UniProt: Q9UIV1
